Fur regulon
Erwinia carotovora subsp. atroseptica SCRI1043, RegPrecise 3

Biological process: Iron homeostasis
Effector: Iron ion, (Fe2+)
Regulator family: FUR
Regulator locus tag: ECA1329
Regulog: Fur - Enterobacteriales
Regulator type: Transcription factor
Regulation mode: repressor (activator)
Size: 87 genes in 36 operons
Method: comparative genomics reconstruction; positions are relative to the first gene's start codon

Regulated operons:
Operon ECA0877-yddB
  Sites: TAAAACGATTATCATTTGT at -269 (score 4.4); GATTATCATTTGTATTATT at -263 (score 4.1)
  ECA0877: TonB-like protein
  yddB (ECA0878): TonB-dependent receptor
Operon ECA1470-ECA1469-ECA1468
  Site: AAGAGTGATTATCATATAT at -96 (score 3.9)
  ECA1470: iron(III) ABC transporter, periplasmic binding protein
  ECA1469: iron(III) ABC transporter, permease protein
  ECA1468: iron(III) ABC transporter, ATPase protein
Operon hasR-hasA
  Sites: GGTAATGATTTTTATTATC at -102 (score 5); GATTTTTATTATCATTTTC at -96 (score 4.8); TATTATCATTTTCATTAAG at -90 (score 4.1)
  hasR (ECA1538): TonB-dependent heme receptor
  hasA (ECA1537): extracellular heme-binding protein
Operon ECA0065
  Sites: AATGGTGATAATGATTATC at -106 (score 4.3); GATAATGATTATCGTTAGT at -100 (score 4.9)
  ECA0065: FAD-binding 9 siderophore-interacting domain protein
Operon ECA1540-ECA1539
  Sites: ATATGTGATAATAATTATC at -88 (score 4.1); GATAATAATTATCAATTAC at -82 (score 5)
  ECA1540: ECF sigma-24 factor
  ECA1539: transmembrane sensor protein, FecR anti-sigma factor
Operon sfuA-sfuB-sfuC
  Sites: CGAAATAATAATAACTATC at -169 (score 4.2); AATAATAACTATCATTATT at -163 (score 4.7); AACTATCATTATTATTATC at -157 (score 4.4)
  sfuA (ECA3137): iron(III) ABC transporter, periplasmic protein
  sfuB (ECA3138): iron(III) ABC transporter, permease protein
  sfuC (ECA3139): iron(III) ABC transporter, ATP-binding protein
Operon fhuE
  Sites: AATAATGCGTATAGTTATC at -99 (score 4.1); GCGTATAGTTATCATTTTC at -93 (score 4.2)
  fhuE (ECA0935): TonB-dependent siderophore receptor
Operon adhE
  Sites: CCTAATGATATTGATTATC at -368 (score 4.5); GATATTGATTATCAATATC at -362 (score 5.2)
  adhE (ECA2326): iron-containing aldehyde-alcohol dehydrogenase
Operon ECA1858
  Sites: TAATATGATAATGATTATC at -43 (score 4.7); GATAATGATTATCATTTCA at -37 (score 4.9)
  ECA1858: hypothetical protein
Operon fcuA
  Sites: AATAATGAAAATAATAATC at -46 (score 4.6); GAAAATAATAATCATTATT at -40 (score 5.2); AATAATCATTATTATTATT at -34 (score 5)
  fcuA (ECA0731): TonB-dependent siderophore receptor
Operon fecA-fecB-fecC-fecD-fecE
  Sites: GATAACGAAAAAAATTATC at -216 (score 4.2); GAAAAAAATTATCATTCTT at -210 (score 4.4)
  fecA (ECA1077): Iron(III) dicitrate outer membrane transporter precursor protein FecA
  fecB (ECA1076): iron(III) dicitrate-binding periplasmic protein
  fecC (ECA1075): Iron(III) dicitrate transport system permease protein FecC
  fecD (ECA1074): Iron(III) dicitrate transport system permease protein FecD
  fecE (ECA1073): Iron(III) dicitrate transport ATP-binding protein FecE
Operon fecI-fecR
  Sites: TGTAATGAGAACCATTATC at -76 (score 4.6); GAGAACCATTATCATATTA at -70 (score 4.1)
  fecI (ECA1079): ECF-family RNA polymerase sigma factor fecI
  fecR (ECA1078): transmembrane signal transducer for ferric citrate transport
Operon yiuA-yiuB-yiuC
  Sites: ATATACGATAATAATTATC at -77 (score 4.2); GATAATAATTATCAAACTC at -71 (score 4.7)
  yiuA (ECA3241): siderophore ABC transporter, substrate binding periplasmic protein
  yiuB (ECA3242): ferric-enterobactin ABC-transporter, permease component
  yiuC (ECA3243): ferric-enterobactin ABC transporter ATP-binding protein
Operon fhuC-fhuD-fhuB
  Sites: CTTTATCGTAATCATTATC at -123 (score 4.3); CGTAATCATTATCGTTCTC at -117 (score 4.5)
  fhuC (ECA3312): iron-hydroxamate transporter ATP-binding subunit
  fhuD (ECA3311): iron-hydroxamate transporter substrate-binding subunit
  fhuB (ECA3310): iron-hydroxamate transporter permease subunit
Operon yjjZ
  Sites: GATATTAGTTATCATTATC at -89 (score 5); AGTTATCATTATCATTTTT at -83 (score 4.5)
  yjjZ (ECA0738): putative membrane protein
Operon sitA-sitB-sitC-sitD
  Site: GATATTGATAATTATTCTC at -53 (score 5.1)
  sitA (ECA2392): iron ABC transporter, periplasmic substrate-binding protein
  sitB (ECA2393): ATP-binding protein for iron and manganese ABC transporter
  sitC (ECA2394): iron ABC transporter, membrane protein
  sitD (ECA2395): iron ABC transporter, membrane protein
Operon hemN1-hugX
  Sites: CCAAATAAAAATAATTATC at -55 (score 4.2); AAAAATAATTATCATTTAA at -49 (score 4.6)
  hemN1 (ECA3009): coproporphyrinogen III oxidase
  hugX (ECA3008): putative heme iron utilization protein
Operon hemS-hemT-hemU-hemV
  Site: GAAAATGATTCTCATTCAT at -59 (score 4.7)
  hemS (ECA1846): hemin transport protein
  hemT (ECA1845): hemin ABC transporter, substrate-binding protein
  hemU (ECA1844): hemin transport ABC permease protein
  hemV (ECA1843): hemin transport system ATP-binding protein
Operon bfd-bfr
  Sites: tgaAATaAaAATaATTcTt at -132 (score 3.9); AAAAATAATTCTTATTTAC at -126 (score 4.4)
  bfd (ECA4034): bacterioferritin-associated ferredoxin
  bfr (ECA4033): bacterioferrin
Operon viuB
  Site: CGAAATGATAATAGTTATC at -72 (score 4.4)
  viuB (ECA2023): FAD-binding 9 siderophore-interacting domain protein
Operon ECA3246
  Site: AATAATGATAACTATTATC at -51 (score 5)
  ECA3246: Fe3+-hydroxamate ABC transporter, periplasmic component
Operon sodA
  Site: AATAATCATTTTCAATATC at -105 (score 4.9)
  sodA (ECA0092): manganese/iron superoxide dismutase
Operon yijD1-ECA1511
  Sites: GATAATAAGAATAAATATC at -41 (score 4.7); AAGAATAAATATCATTTGT at -35 (score 4.2)
  yijD1 (ECA1510): putative iron permease FTR1
  ECA1511: periplasmic protein involved in Fe2+ uptake
Operon entC-entE-entB-entF-entA-ECA0482-ECA0483
  Sites: ATGAATGATAATGATTTTA at -60 (score 4.4); GATAATGATTTTAATAATC at -54 (score 4.8)
  entC (ECA0477): isochorismate synthetase, siderophore biosynthesis
  entE (ECA0478): 2,3-dihydroxybenzoate-AMP ligase component of enterobactin synthase complex
  entB (ECA0479): enterobactin synthetase component B (isochorismatase)
  entF (ECA0480): enterobactin synthetase component F
  entA (ECA0481): 2,3-dihydro-2,3-dihydroxybenzoate dehydrogenase, enterochelin biosynthesis
  ECA0482: putative non-ribosomal peptide synthetase
  ECA0483: putative non-ribosomal peptide synthetase
Operon mntH
  Sites: GCACTTGATAATCATTATC at -63 (score 4.5); GATAATCATTATCATTTTT at -57 (score 5.2)
  mntH (ECA0843): Mn2+/Fe2+ transporter, NRAMP family
Operon ECA1830-ECA1831
  Sites: GTAAATGAAAATAATAATC at -81 (score 4.3); GAAAATAATAATCACTTGC at -75 (score 4.7)
  ECA1830: Cupin 2 domain protein
  ECA1831: Methyltransferase type 11
Operon fecI-fecR-ECA0815-ECA0816
  Sites: ATTAATGATAATGAAAATC at -49 (score 4.4); GATAATGAAAATCATTTCA at -43 (score 4.5)
  fecI (ECA0813): RNA polymerase sigma-70 factor FecI
  fecR (ECA0814): putative iron sensor protein
  ECA0815: putative membrane protein
  ECA0816: putative membrane protein
Operon cfrA
  Sites: GCAAATGATTTTAATTTTC at -100 (score 4.6); GATTTTAATTTTCATTTAC at -94 (score 4.3)
  cfrA (ECA2722): TonB-dependent outer membrane receptor
Operon exbB-exbD
  Site: AATAATGAGAACGACTATC at -206 (score 4.3)
  exbB (ECA0358): TonB-dependent siderophore transporter component ExbB
  exbD (ECA0359): TonB-dependent siderophore transporter component ExbD
Operon fecI-fecR
  Sites: ATAAATAAGAACGATTATC at -56 (score 4.1); AAGAACGATTATCATTCTT at -50 (score 4.6)
  fecI (ECA0057): ECF-family RNA polymerase sigma factor fecI
  fecR (ECA0058): transmembrane signal transducer for ferric citrate transport
Operon ECA0476-ECA0475
  Sites: GATAATGAAAATAGTTATC at -106 (score 4.8); GAAAATAGTTATCATTCAT at -100 (score 4.4)
  ECA0476: putative iron MFS transporter
  ECA0475: TonB-dependent siderophore receptor protein
Operon ECA3096-ECA3095-ECA3094-ECA3093
  Site: GAGAATAAATATCATTTTT at -249 (score 4.6)
  ECA3096: ABC iron transporter, periplasmic-binding protein
  ECA3095: ABC iron transporter, permease protein
  ECA3094: ABC siderophore/cobalamin transporter, ATP-binding protein
  ECA3093: molybdate ABC transporter, periplasmic protein
Operon ECA4116-ECA4115-ECA4114-ECA4113-ECA4112-ECA4111-ECA4110-ECA4109
  Site: AAGAATGATACCTATTTAC at -181 (score 4.2)
  ECA4116: siderophore biosynthesis protein, IucA / IucC family
  ECA4115: TonB-dependent siderophore receptor
  ECA4114: putative lysine/ornithine decarboxylase
  ECA4113: putative cystathionine beta-synthase
  ECA4112: octopine/opine/tauropine dehydrogenase
  ECA4111: Major facilitator superfamily MFS-1
  ECA4110: iron ABC transporter, periplasmic substrate-binding protein
  ECA4109: putative nuclease or transcriptional regulator
Operon ECA4117
  Site: GTAAATAGGTATCATTCTT at -88 (score 4.1)
  ECA4117: citrate lyase beta chain
Operon ftnA
  Sites: TTAAATGATAATGAATATC at -158 (score 4.6); GATAATGAATATCAATAGC at -152 (score 4.8)
  ftnA (ECA2473): ferritin
Operon fatB-fatD-fatC-fecE
  Sites: GCGAATGATAATTAAATTC at -86 (score 4.2); GATAATTAAATTCTTTATT at -80 (score 4.1)
  fatB (ECA2564): iron ABC transporter, substrate-binding protein
  fatD (ECA2563): iron ABC transporter, permease component
  fatC (ECA2562): iron ABC transporter, permease component
  fecE (ECA2561): iron ABC transporter, ATP-binding protein
